SynGO synapse annotation of Ror2
Organism: Rattus norvegicus
Type: Gene Ontology causal activity model
Rationale: [Fig.2: "The Wnt5a-evoked inhibition of K+ currents is mediated by nitric oxide"] [Fig.3: "Wnt5a requires nNOS activity to induce an increase in fEPSPs in hippocampal slices"] Fig.4: "ROR2 is required for the Wnt5a-dependent inhibition of the voltage-gated potassium current". Experimental description: From M&M section: "The experiments were performed on Sprague-Dawley rat fetuses (embryonic day 18, E18)." "Hippocampi were dissected from Sprague-Dawley rats at E18, and primary rat hippocampal cultures were prepared."
Gene products: Ror2

Annotated activities:
1. activity of Ror2 [RNAi, cell-based assay, patch-clamp recording: PMID 26311509]
   part of: modulation of chemical synaptic transmission (occurs in glutamatergic synapse (part of hippocampal formation)) [PMID 26311509]